Candidate Homo sapiens genes, from OCR of the figure and alias matching: ATM, ATR, WEE1
Candidate Mus musculus genes, from OCR of the figure and alias matching: Atm, Atr, Wee1

Caption: DNA damage response (DDR) and putative inhibitors of potential clinical importance. Single lightning bolt indicates damage to one strand of DNA. Double lightning bolt indicates damage to both strands of DNA. Upon DNA damage, the pathway is activated, leading to either G1/S phase checkpoint blockade or S phase prolongation and prevention of growth/mitosis. Repair of the DNA strand breaks lead to p53 activation, but in those cells with TP53 alterations, checkpoints are bypassed. Targeting the DDR pathway upstream of p53 will theoretically lead to cell death due to mitotic catastrophe. dsDNA: double stranded DNA; ssDNA: single-stranded DNA; G1/S: restriction checkpoint before DNA synthesis phase in cell cycle; S phase: synthesis phase; G2/M: growth phase checkpoint leading to mitotic phase. * Given the molecular similarities of CHK1 and CHK2, CHK1 inhibitors also have varying degrees of activity against CHK2. dsDNA: double stranded DNA; ssDNA: single-stranded DNA; G1/S: restriction checkpoint before DNA synthesis phase in cell cycle; S phase: synthesis phase; G2/M: growth phase checkpoint leading to mitotic phase.
Paper: Early TP53 Alterations Shape Gastric and Esophageal Cancer Development. Pranshu Sahgal, et al. Cancers (Basel). 2021 Dec;13(23):5915. PMC8657039, F2
Pathway figure: Early TP53 Alterations Shape Gastric and Esophageal Cancer Development
